HSP90AA1-RIGI complex
Homo sapiens, CORUM

HSP90-alpha interacts with RIG-I and inhibition of this interaction leads to ubiquitination and proteasomal degradation of RIG-I. This indicates that the chaperone activity of HSP90 stabilizes RIG-I and protects RIG-I from proteolytic degradation.

Synonyms: HSP90-RIG-I complex
Functions: pattern recognition receptor signaling pathway; positive regulation of type I interferon production; positive regulation of interferon-beta production; regulation of RIG-I signaling pathway; innate immune response
Cell line: HT-29 cells
Purification: anti bait coimmunoprecipitation
Reference: PMID 19234166

Subunits (2):
- HSP90AA1 (heat shock protein 90 alpha family class A member 1): Heat shock protein HSP 90-alpha
- RIGI (RNA sensor RIG-I): Antiviral innate immune response receptor RIG-I
